MNXR167363: reaction in the MetaNetX namespace

Reaction: acetyl-CoA (MNXM1104266) + a 1-O-(1Z-alkenyl)-sn-glycero-3-phosphocholine (MNXM1107884) = 1-O-(1Z)-alkenyl-2-acetyl-sn-glycero-3-phosphocholine (MNXM146826) + CoA (MNXM727276)
Not balanced or not checked.

The same reaction in each source database:
- Rhea 37711: a 1-O-(1Z-alkenyl)-sn-glycero-3-phosphocholine + acetyl-CoA = 1-O-(1Z)-alkenyl-2-acetyl-sn-glycero-3-phosphocholine + CoA
